MNXR179255: Fatty acid (tridecanoate) transport by proton symport

Reaction: PMF [side 1] + tridecanoic acid [side 1] = PMF [side 2] + tridecanoic acid [side 2]
Mass and charge balanced. Transport between compartments.

The same reaction in each source database:
- ModelSEED rxn30528 (Fatty acid (tridecanoate) transport by proton symport; TRDCAt2): H+ [outside] + Tridecanoate [outside] = H+ [inside] + Tridecanoate [inside]
